MNXR112828: R09404

Reaction: aflatoxin Q1 (MNXM15767) + NADP(+) (MNXM5) + H2O (WATER) = H(+) (MNXM1) + aflatoxin B1 (MNXM735258) + O2 (MNXM735438) + NADPH (MNXM738702)
Mass and charge balanced.
Compounds:
- aflatoxin Q1 (MNXM15767; chebi:78582), C17H12O7, charge 0, SMILES COC1=CC2=C(C3=C1C1=C(C(=O)C[C@@H]1O)C(=O)O3)[C@@H]1C=CO[C@@H]1O2
- NADP(+) (MNXM5; chebi:58349), C21H25N7O17P3, charge -3, SMILES NC(=O)C1=CC=C[N+]([C@@H]2O[C@H](COP(=O)([O-])OP(=O)([O-])OC[C@H]3O[C@@H](N4C=NC5=C4N=CN=C5N)[C@H](OP(=O)([O-])[O-])[C@@H]3O)[C@@H](O)[C@H]2O)=C1
- H2O (WATER; mnx:WATER), H2O, charge 0, SMILES [H]O[H]
- H(+) (MNXM1; mnx:PROTON), H, charge 1, SMILES [H+]
- aflatoxin B1 (MNXM735258; chebi:2504), C17H12O6, charge 0, SMILES COC1=C2C3=C(C(=O)CC3)C(=O)OC2=C2C(=C1)O[C@H]1OC=C[C@@H]21
- O2 (MNXM735438; chebi:15379), O2, charge 0, SMILES O=O
- NADPH (MNXM738702; chebi:57783), C21H26N7O17P3, charge -4, SMILES NC(=O)C1=CN([C@@H]2O[C@H](COP(=O)([O-])OP(=O)([O-])OC[C@H]3O[C@@H](N4C=NC5=C4N=CN=C5N)[C@H](OP(=O)([O-])[O-])[C@@H]3O)[C@@H](O)[C@H]2O)C=CC1
EC numbers: 1.14.14.-; 1.14.14.1 (unspecific monooxygenase)

The same reaction in each source database:
- KEGG R09404: Aflatoxin B1 + Oxygen + NADPH + H+ <=> Aflatoxin Q1 + H2O + NADP+
- SABIO-RK 13993: H+ + NADPH + O2 + Aflatoxin B1 = H2O + NADP+ + Aflatoxin Q1
- ModelSEED rxn16241 (R09404): NADPH + O2 + H+ + Aflatoxin B1 = H2O + NADP + Aflatoxin Q1
- VMH HMR_7017: O2 + h + Nicotinamide adenine dinucleotide phosphate - reduced + aflatoxin B1 => Water + Nicotinamide adenine dinucleotide phosphate + Aflatoxin Q1
